DNA polymerase epsilon complex
Organism: Mus musculus
Complex Portal accession: CPX-2109
Also called: DNA polymerase epsilon heterotetramer; Pol epsilon
Assembly: Heterotetramer

Believed to play a role in the elongation of both leading and lagging strands of chromosomal DNA in eukaryotic cells. Required for DNA replication, DNA repair, transcriptional silencing and sister-chromatid cohesion.

Gene Ontology: double-stranded DNA binding (GO:0003690); DNA-directed DNA polymerase activity (GO:0003887); DNA-dependent DNA replication (GO:0006261); epsilon DNA polymerase complex (GO:0008622)

Components:
tetra-mu3-sulfido-tetrairon (CHEBI:49883), 1 copy
Pole2 (DNA polymerase epsilon subunit 2, UniProt O54956), 1 copy
Pole4 (DNA polymerase epsilon subunit 4, UniProt Q9CQ36), 1 copy
Pole3 (DNA polymerase epsilon subunit 3, UniProt Q9JKP7), 1 copy
Pole (DNA polymerase epsilon catalytic subunit A, UniProt Q9WVF7), 1 copy

EC: 2.7.7.7
Rhea reactions: RHEA:22508
Evidence: biological system reconstruction evidence based on orthology evidence used in manual assertion (ECO:0005544)
References: PMID 12806123